MAPK signaling pathway (SABIO-RK pathway)

1. ATP + Protein <-> ADP + Phosphoprotein
   non-specific serine/threonine protein kinase (EC 2.7.11.1): Danio rerio; Homo sapiens PDPK1 (O15530)
   Protein-serine/threonine kinases (EC 2.7.11): Arabidopsis thaliana CRK3 (Q9CAL2)
   enzyme (EC ): Archaeoglobus fulgidus copA (O29777)
   mitogen-activated protein kinase (EC 2.7.11.24): Mus musculus Mapk14 (P47811)
   Cu+-exporting ATPase (EC 7.2.2.8): Archaeoglobus fulgidus copA (O29777)
   protein kinase C (EC 2.7.11.13): Homo sapiens PRKCA (P17252)
   (EC -): Archaeoglobus fulgidus
   activators (+): Ag+; Mg2+
   inhibitors (-): 9-Fluoro-2-(2-methyl-2-propanyl)-1,6-dihydro-7H-benzo[h]imidazo[4,5-f]isoquinolin-7-one; PIF-tide